RHEA:83167: androst-4-ene-3,17-dione + reduced [NADPH--hemoprotein reductase] + O2 = 15alpha-hydroxy-androst-4-ene-3,17-dione + oxidized [NADPH--hemoprotein reductase] + H2O + H(+)

Left side:
- androst-4-ene-3,17-dione: CHEBI:16422; formula C19H26O2, charge 0; SMILES C[C@]12CCC(=O)C=C1CC[C@@H]1[C@@H]2CC[C@]2(C)C(=O)CC[C@@H]12
- reduced [NADPH--hemoprotein reductase]: GENERIC:11964; reactive part FMNH2 (CHEBI:57618)
- O2 [dioxygen]: CHEBI:15379; formula O2, charge 0; SMILES O=O
Right side:
- 15alpha-hydroxy-androst-4-ene-3,17-dione [15α-hydroxyandrost-4-ene-3,17-dione]: CHEBI:232766; formula C19H26O3, charge 0; SMILES C[C@]12CCC(=O)C=C1CC[C@H]1[C@@H]3[C@@H](O)CC(=O)[C@@]3(C)CC[C@@H]12
- oxidized [NADPH--hemoprotein reductase]: GENERIC:11965; reactive part FMN (CHEBI:58210)
- H2O [water]: CHEBI:15377; formula H2O, charge 0; SMILES O
- H(+) [hydron]: CHEBI:15378; formula H, charge 1; SMILES [H+]
Reaction SMILES (left to right): [H][C@@]12CCC3=CC(=O)CC[C@]3(C)[C@@]1([H])CC[C@]1(C)C(=O)CC[C@@]21[H].CC1=C(C)C=C2C(=C1)NC1=C(NC(=O)NC1=O)N2C[C@H](O)[C@H](O)[C@H](O)COP(=O)([O-])[O-].O=O>>[H][C@]12CC[C@]3(C)C(=O)C[C@H](O)[C@@]3([H])[C@]1([H])CCC1=CC(=O)CC[C@@]12C.CC1=C(C)C=C2C(=C1)/N=C1/C(=O)[N-]C(=O)N=C1N2C[C@H](O)[C@H](O)[C@H](O)COP(=O)([O-])[O-].[H]O[H].[H+]
Status: approved, chemically balanced.
Gene Ontology function: GO:0008388 steroid 15-alpha-hydroxylase activity
Specific form of: a steroid + reduced [NADPH--hemoprotein reductase] + O2 = a 15alpha-hydroxy steroid + oxidized [NADPH--hemoprotein reductase] + H2O + H(+) (RHEA:83179)

Literature: PMID:2703500
